DUMP biosynthesis in Picosynechococcus sp. (strain ATCC 27264 / PCC 7002 / PR-6) (Agmenellum quadruplicatum)

Class: Pyrimidine metabolism

Sub-pathway: dUMP from dCTP (dUTP route)
Step 2 of 2: Deoxyuridine 5'-triphosphate nucleotidohydrolase, gene dut (SYNPCC7002_A0155), UniProt B1XM22, EC 3.6.1.23
  dUTP + H2O = dUMP + diphosphate + H(+) [RHEA:10248]
  Cofactors: Mg(2+)
  Function: This enzyme is involved in nucleotide metabolism: it produces dUMP, the immediate precursor of thymidine nucleotides and it decreases the intracellular concentration of dUTP so that uracil cannot be incorporated into DNA.
  Evidence for the pathway: by sequence model
